Target: FHIP2B
Organism: Homo sapiens
Identifier: Q86V87
Protein name: FHF complex subunit HOOK-interacting protein 2B

Regulation collected from pathway and interaction resources:
- PRKACA (cAMP-dependent protein kinase catalytic subunit alpha) acts on FHIP2B [PhosphoSite, iPTMnet; PMID 25900241]
- Phosphorylation at Ser325 by PRKACA [PhosphoSite]

Intercellular roles and location: intracellular